nucleoside carrier protein (3-hydroxy-3-methylglutaryl-CoA transporter, ?, UniProt Z0Z000)

Organism: Arabidopsis thaliana

Function:
3-hydroxy-3-methylglutaryl-CoA transporter is a predicted transporter localized to the mitochondria inner membrane that is theorized to import 3-hydroxy-3-methylglutaryl-CoA into the mitochondrial matrix from the cytosol.

Transport:
Deoxycytidine: Extracellular Space => Cytosol (Diffusion); transporter in Cell Membrane
Thymidine: Extracellular Space => Cytosol (Diffusion); transporter in Cell Membrane